MNXR112487: acyl-CoA:1-acyl-sn-glycero-3-phosphoserine O-acyltransferase

Reaction: Phosphatidylserine (MNXM1108036) + CoA (MNXM727276) = 1-Acyl-sn-glycero-3-phosphoserine (MNXM1108065) + Acyl-CoA (MNXM729259)
Not balanced or not checked.
Compounds:
- Phosphatidylserine (MNXM1108036; keggC:C02737), C8H12NO10P*2, charge 0, SMILES [*]C(=O)OCC(COP(=O)(O)OC[C@H](N)C(=O)O)OC([*])=O
- CoA (MNXM727276; chebi:57287), C21H32N7O16P3S, charge -4, SMILES CC(C)(COP(=O)([O-])OP(=O)([O-])OC[C@H]1O[C@@H](N2C=NC3=C2N=CN=C3N)[C@H](O)[C@@H]1OP(=O)([O-])[O-])[C@@H](O)C(=O)NCCC(=O)NCCS
- 1-Acyl-sn-glycero-3-phosphoserine (MNXM1108065; keggC:C18125), C7H13NO9P*, charge 0, SMILES [*]C(=O)OCC(O)COP(=O)(O)OC[C@H](N)C(=O)O
- Acyl-CoA (MNXM729259; keggC:C00040), C22H35N7O17P3S*, charge 0, SMILES [*]C(=O)SCCNC(=O)CCNC(=O)[C@H](O)C(C)(C)COP(=O)(O)OP(=O)(O)OC[C@H]1O[C@@H](N2C=NC3=C2N=CN=C3N)[C@H](O)[C@@H]1OP(=O)(O)O
EC numbers: 2.3.1.-

The same reaction in each source database:
- KEGG R09035 (acyl-CoA:1-acyl-sn-glycero-3-phosphoserine O-acyltransferase): Acyl-CoA + 1-Acyl-sn-glycero-3-phosphoserine <=> CoA + Phosphatidylserine
